An enzyme

Reaction:
  N-succinyl-L-glutamate 5-semialdehyde + NAD+ + H2O = N-succinyl-L-glutamate + NADH + 2 H+

Reactions in KEGG:
  N-Succinyl-L-glutamate 5-semialdehyde + NAD+ + H2O <=> N-Succinyl-L-glutamate + NADH + H+ (R05049)

Substrates:
  N-succinyl-L-glutamate 5-semialdehyde; NAD+; H2O

Products:
  N-succinyl-L-glutamate; NADH; H+

Pathways:
  Arginine and proline metabolism (map00330)
  Metabolic pathways (map01100)

The enzyme described above: succinylglutamate-semialdehyde dehydrogenase
EC 1.2.1.71
Class: Oxidoreductases > Acting on the aldehyde or oxo group of donors > With NAD+ or NADP+ as acceptor
Systematic name: N-succinyl-L-glutamate 5-semialdehyde:NAD+ oxidoreductase
Also called: succinylglutamic semialdehyde dehydrogenase; N-succinylglutamate 5-semialdehyde dehydrogenase; SGSD; AruD; AstD

Comment:
  This is the fourth enzyme in the arginine succinyltransferase (AST) pathway for the catabolism of arginine [1]. This pathway converts the carbon skeleton of arginine into glutamate, with the concomitant production of ammonia and conversion of succinyl-CoA into succinate and CoA. The five enzymes involved in this pathway are EC 2.3.1.109 (arginine N-succinyltransferase), EC 3.5.3.23 (N-succinylarginine dihydrolase), EC 2.6.1.11 (acetylornithine transaminase), EC 1.2.1.71 (succinylglutamate-semialdehyde dehydrogenase) and EC 3.5.1.96 (succinylglutamate desuccinylase) [3,6].

Orthologs:
  succinylglutamic semialdehyde dehydrogenase (astD, K06447): E. coli astD

History:
  EC 1.2.1.71 created 2006

References:
  Vander Wauven C et al. N2-succinylornithine in ornithine catabolism of Pseudomonas aeruginosa. Arch Microbiol 150:400-4 (1988) PMID:3144259
  Vander Wauven C and Stalon V. Occurrence of succinyl derivatives in the catabolism of arginine in Pseudomonas cepacia. J Bacteriol 164:882-6 (1985) PMID:2865249
  Tricot C et al. Purification and properties of a succinyltransferase from Pseudomonas aeruginosa specific for both arginine and ornithine. Eur J Biochem 224:853-61 (1994) PMID:7523119
  Itoh Y. Cloning and characterization of the aru genes encoding enzymes of the catabolic arginine succinyltransferase pathway in Pseudomonas aeruginosa. J Bacteriol 179:7280-90 (1997) PMID:9393691
  Schneider BL et al. Arginine catabolism and the arginine succinyltransferase pathway in Escherichia coli. J Bacteriol 180:4278-86 (1998) PMID:9696779
  Cunin R et al. Biosynthesis and metabolism of arginine in bacteria. Microbiol Rev 50:314-52 (1986) PMID:3534538
  Biosynthesis and metabolism of arginine in bacteria. Microbiol Rev 51:178 (1987) PMID:16350242
